Model depicting the role of the Hog1 SAPK in the regulation of gene expression in C
Role of the Hog1 Stress-activated Protein Kinase in the Global Transcriptional Response to Stress in the Fungal Pathogen Candida albicans. Brice Enjalbert, et al. Mol Biol Cell. 2006 Feb;17(2):1018-1032. PMC1356608, F11

Model depicting the role of the Hog1 SAPK in the regulation of gene expression in C. albicans. Deletion of HOG1 has effects on both basal and stress-induced gene expression. Notably, hyphal-specific genes and stress-related genes are deregulated in hog1 cells under basal conditions (A). In response to stress, Hog1 plays a central role in the regulation of osmotic- and heavy metal stress-induced gene expression, but a less significant role in the regulation of oxidative stress genes (B). Instead, other pathways, such as the Cap1 pathway, play key roles in the regulation of oxidative stress genes (see text). Hence, the Hog1 SAPK pathway functions in parallel with other pathways, to regulate the core stress response (CSR) in C. albicans.

Candidate Homo sapiens genes, from OCR of the figure and alias matching: S100A4, CAP1, PRSS8, TRAF3, MORF4, SCARA3
